KRTAP1-5 (Homo sapiens): relations recorded in Comparative Toxicogenomics Database
Pathway Commons computed the links between genes from records about chemicals. Many just mean that two genes share a chemical or a treatment in the cited papers.

KRTAP1-5 has its expression controlled by NOG [PMID 27188386].
KRTAP1-5 is affected by 8-Br-cAMP [PMID 20147733]; CGP 52608 [PMID 28238834]; aflatoxin B1 [PMID 27153756]; bisphenol A [PMID 29275510]; copper(II) sulfate [PMID 19549813]; diallyl trisulfide [PMID 34995734]; dorsomorphin [PMID 27188386]; mercury dichloride [PMID 27188386]; pentanal [PMID 26079696]; silicon dioxide [PMID 25895662].
KRTAP1-5 is in a complex with RORA.